A lipid-related gene of Saccharomyces cerevisiae S288c (LIPID MAPS Proteome Database).

EC Number: 1.18.1.6
Catalytic Activity: 2 reduced adrenodoxin + NADP(+) = 2 oxidized adrenodoxin + NADPH.
Cofactor: Name=FAD; Xref=ChEBI:CHEBI:57692; Evidence={ECO:0000250 UniProtKB:P08165};
Cofactor: Name=FAD; Xref=ChEBI:CHEBI:57692; Evidence= ;
Similarity: Belongs to the ferredoxin--NADP reductase type 1 family
Similarity: Belongs to the ferredoxin--NADP reductase type 1 family. {ECO:0000305}.
Subcellular Location: Mitochondrion matrix.
BioCyc pathways: ethylene biosynthesis V; superpathway of ubiquinol-6 biosynthesis; superpathway of ubiquinol-6 biosynthesis (eukaryotic); ubiquinol-6 biosynthesis from 4-aminobenzoate; ubiquinol-6 biosynthesis from 4-aminobenzoate (eukaryotic)
Reactome pathways: Electron transport from NADPH to Ferredoxin; Metabolism; Mitochondrial iron-sulfur cluster biogenesis
GO function: NADPH-adrenodoxin reductase activity (IDA)
GO process: cellular iron ion homeostasis (IMP); ubiquinone biosynthetic process (IMP)
GO component: mitochondrial inner membrane (IDA)
Domains: Adrenodoxin-NADP+ reductase; NAD(P)-binding domain

The entry described above is ARH1, Arh1p (Saccharomyces cerevisiae S288c).